Organism: multiple species (generic pathway)

Steps (the source gives no order; links and order are inferred where one step's product is used by another):

1. State transition
Reaction: ATP + pyridoxamine => pyridoxamine-5-phosphate + ADP
Catalyst: Pyridoxamine kinase
Where:
  Pyridoxamine kinase: family of Homo sapiens PDXK; Anopheles gambiae 1276596; Arabidopsis thaliana PK; Bos taurus PDXK; Caenorhabditis elegans pdxk-1; Deinococcus radiodurans R1 = ATCC 13939 = DSM 20539 pdxY; Dictyostelium discoideum pykA; Drosophila melanogaster Pdxk; Escherichia coli K-12 pdxK, pdxY; Macaca mulatta PDXK; Mus musculus Pdxk; Pan troglodytes PDXK; Pseudomonas aeruginosa PAO1 pdxY; Rattus norvegicus Pdxkl1, Pdxk; Saccharomyces cerevisiae S288C BUD16, BUD17; Schizosaccharomyces pombe 972h- SPAC6F6.11c, SPCC18.10; Trypanosoma brucei brucei TREU927 Tb06.5F5.240
Next: step 2

2. State transition
Reaction: O2 + pyridoxamine-5-phosphate + H2O => H2O2 + NH3 + pyridoxal-5-phosphate
Catalyst: Pyridoxamine-5-phosphate oxidase
Where:
  Pyridoxamine-5-phosphate oxidase: family of Homo sapiens PNPO; Anopheles gambiae 1269333; Arabidopsis thaliana PPOX1; Bos taurus PNPO; Canis lupus familiaris PNPO; Deinococcus radiodurans R1 = ATCC 13939 = DSM 20539 pdxH; Escherichia coli K-12 pdxH; Macaca mulatta PNPO; Mus musculus Pnpo; Mycobacterium tuberculosis H37Rv pdxH; Pan troglodytes PNPO; Pseudomonas aeruginosa PAO1 pdxH; Saccharomyces cerevisiae S288C PDX3; Schizosaccharomyces pombe 972h- SPAC1093.02; Streptomyces coelicolor A3(2) pdxH; Synechocystis sp. PCC 6803 substr. Kazusa pdxH
Next: step 7, step 5

3. State transition
Reaction: pyridoxine + ATP => pyridoxine-5-phosphate + ADP
Catalyst: Pyridoxal kinase
Where:
  Pyridoxal kinase: family of Homo sapiens PDXK; Anopheles gambiae 1276596; Arabidopsis thaliana PK; Bos taurus PDXK; Caenorhabditis elegans pdxk-1; Deinococcus radiodurans R1 = ATCC 13939 = DSM 20539 pdxY; Dictyostelium discoideum pykA; Drosophila melanogaster Pdxk; Escherichia coli K-12 pdxK, pdxY; Macaca mulatta PDXK; Mus musculus Pdxk; Pan troglodytes PDXK; Pseudomonas aeruginosa PAO1 pdxY; Rattus norvegicus Pdxkl1, Pdxk; Saccharomyces cerevisiae S288C BUD16, BUD17; Schizosaccharomyces pombe 972h- SPAC6F6.11c, SPCC18.10; Trypanosoma brucei brucei TREU927 Tb06.5F5.240
Next: step 4

4. State transition
Reaction: pyridoxine-5-phosphate + O2 => H2O2 + pyridoxal-5-phosphate
Catalyst: Pyridoxine-5-phosphate oxidase
Where:
  Pyridoxine-5-phosphate oxidase: family of Homo sapiens PNPO; Anopheles gambiae 1269333; Arabidopsis thaliana PPOX1; Bos taurus PNPO; Canis lupus familiaris PNPO; Deinococcus radiodurans R1 = ATCC 13939 = DSM 20539 pdxH; Escherichia coli K-12 pdxH; Macaca mulatta PNPO; Mus musculus Pnpo; Mycobacterium tuberculosis H37Rv pdxH; Pan troglodytes PNPO; Pseudomonas aeruginosa PAO1 pdxH; Saccharomyces cerevisiae S288C PDX3; Schizosaccharomyces pombe 972h- SPAC1093.02; Streptomyces coelicolor A3(2) pdxH; Synechocystis sp. PCC 6803 substr. Kazusa pdxH
Next: step 7, step 5

5. State transition
Reaction: pyridoxal-5-phosphate => pyridoxal
Next: step 6

6. State transition
Reaction: ATP + pyridoxal => ADP + pyridoxal-5-phosphate
Catalyst: Pyridoxal kinase
Next: step 7, step 5

7. State transition
Reaction: pyridoxal-5-phosphate => pyridoxine-5-phosphate
Next: step 4

Genes (2): PDXK, PNPO

Pathway: Pyridoxal phosphate salvage pathway
PANTHER Pathway P02770

Pyridoxal phosphate salvage pathway is the conversion of pyridoxine, pyridoxal, and pyridoxamine to pyridoxal-5-phosphate (PLP). PLP is as a cofactor for a large number of transamination, decarboxylation, elimination and synthase biochemical reactions.
Website=www.biocyc.org/Ecoli/Pathways/
Reference: Voet and Voet (textbook) Biochemistry